RHEA:77371: [alpha-N-acetylneuraminyl-(2->8)](n)-alpha-N-acetylneuraminyl-(2->8)-alpha-N-acetylneuraminyl-(2->3)-beta-D-galactosyl-(1->4)-beta-D-glucosyl-(1<->1)-ceramide + CMP-N-acetyl-beta-neuraminate = [alpha-N-acetylneuraminyl-(2->8)](n+1)-alpha-N-acetylneuraminyl-(2->8)-alpha-N-acetylneuraminyl-(2->3)-beta-D-galactosyl-(1->4)-beta-D-glucosyl-(1<->1)-ceramide + CMP + H(+)

Participants:
- [alpha-N-acetylneuraminyl-(2->8)](n)-alpha-N-acetylneuraminyl-(2->8)-alpha-N-acetylneuraminyl-(2->3)-beta-D-galactosyl-(1->4)-beta-D-glucosyl-(1<->1)-ceramide: POLYMER:18881; formula C38H59N3O29R2(C11H16NO8)n, charge (-2)(-1)n; polymer of CHEBI:197322
- CMP-N-acetyl-beta-neuraminate [CMP-N-acetyl-β-neuraminate(2−)]: CHEBI:57812; formula C20H29N4O16P, charge -2; SMILES CC(=O)N[C@H]1[C@H]([C@H](O)[C@H](O)CO)O[C@](OP(=O)([O-])OC[C@H]2O[C@@H](n3ccc(N)nc3=O)[C@H](O)[C@@H]2O)(C(=O)[O-])C[C@@H]1O
- [alpha-N-acetylneuraminyl-(2->8)](n+1)-alpha-N-acetylneuraminyl-(2->8)-alpha-N-acetylneuraminyl-(2->3)-beta-D-galactosyl-(1->4)-beta-D-glucosyl-(1<->1)-ceramide: POLYMER:18935; formula C38H59N3O29R2(C11H16NO8)n+1, charge (-2)(-1)n+1; polymer of CHEBI:197322
- CMP [cytidine 5'-monophosphate(2−)]: CHEBI:60377; formula C9H12N3O8P, charge -2; SMILES Nc1ccn([C@@H]2O[C@H](COP(=O)([O-])[O-])[C@@H](O)[C@H]2O)c(=O)n1
- H(+) [hydron]: CHEBI:15378; formula H, charge 1; SMILES [H+]
Status: approved, chemically balanced.

Enzymes curated in Swiss-Prot (6 proteins, 6 organisms):
- Homo sapiens (Human): ST8SIA1, Alpha-N-acetylneuraminide alpha-2,8-sialyltransferase (Q92185; physiological direction left-to-right; experimental; PMID:8631981)
- Bos taurus (Bovine): ST8SIA1, Alpha-N-acetylneuraminide alpha-2,8-sialyltransferase (Q6ZXD2; physiological direction left-to-right; by similarity)
- Mus musculus (Mouse): St8sia1, Alpha-N-acetylneuraminide alpha-2,8-sialyltransferase (Q64687; physiological direction left-to-right; by similarity)
- Pan troglodytes (Chimpanzee): ST8SIA1, Alpha-N-acetylneuraminide alpha-2,8-sialyltransferase (P61642; physiological direction left-to-right; by similarity)
- Xenopus laevis (African clawed frog): st8sia1, Alpha-N-acetylneuraminide alpha-2,8-sialyltransferase (Q6ZXA0; physiological direction left-to-right; by similarity)
- Xenopus tropicalis (Western clawed frog) (Silurana tropicalis): st8sia1, Alpha-N-acetylneuraminide alpha-2,8-sialyltransferase (Q6DNG6; physiological direction left-to-right; by similarity)

Literature: PMID:1820197
